Explore the Potential Ingredients for Detoxification of Honey-Fired Licorice (ZGC) Based on the Metabolic Profile by UPLC-Q-TOF-MS
Explore the Potential Ingredients for Detoxification of Honey-Fired Licorice (ZGC) Based on the Metabolic Profile by UPLC-Q-TOF-MS. Yinjie Wang, et al. Front Chem. 2022;10:924685. PMC9335949, F3

The proposed metabolic pathway of liquiritin-related metabolites in rats biosamples. (S, H, F and U represented serum, heart, feces and urine samples, respectively).
